Gluconeogenesis in Roseiflexus castenholzii (strain DSM 13941 / HLO8)

Class: Carbohydrate biosynthesis

Member: Glucose-6-phosphate isomerase, gene pgi (Rcas_0710), UniProt A7NH85, EC 5.3.1.9
  alpha-D-glucose 6-phosphate = beta-D-fructose 6-phosphate [RHEA:11816]
  Location: Cytoplasm
  Function: Catalyzes the reversible isomerization of glucose-6-phosphate to fructose-6-phosphate.
  Evidence for the pathway: by sequence model
Member: Triosephosphate isomerase, gene tpiA (Rcas_0991), UniProt A7NI03, EC 5.3.1.1
  D-glyceraldehyde 3-phosphate = dihydroxyacetone phosphate [RHEA:18585]
  Location: Cytoplasm
  Function: Involved in the gluconeogenesis. Catalyzes stereospecifically the conversion of dihydroxyacetone phosphate (DHAP) to D-glyceraldehyde-3-phosphate (G3P).
  Evidence for the pathway: by sequence model
